Cucurbitacin I + Acetyl-CoA <=> Cucurbitacin E + CoA
KEGG reaction R12841

[Equation]
Cucurbitacin I + Acetyl-CoA <=> Cucurbitacin E + CoA

[Compounds]
* CoA (C00010, C21H36N7O16P3S)
* Acetyl-CoA (C00024, C23H38N7O17P3S)
* Cucurbitacin E (C08797, C32H44O8)
* Cucurbitacin I (C08800, C30H42O7)

[Substrate-product pairs]
* Cucurbitacin E / Cucurbitacin I (RC03562)

[Pathways]
* Biosynthesis of various alkaloids (map00996)
* Biosynthesis of secondary metabolites (map01110)

[Enzymes]
* (EC 2.3.1.-)

[Orthologs]
* cucurbitacin acetyltransferase (ACT, K25491)

[Comment]
* cucurbitacin I acetyltransferase
